# Axin-Mekk4 complex

Organism: Mus musculus
Source: CORUM
Purification: anti tag coimmunoprecipitation
Reference: PMID 15262978

The authors showed that Ccd1 did not disrupt the Axin-MEKK4 complex. They showed further that Ccd1 physically interacted with MEKK4 in their physiological concentrations and prevented MEKK4 from binding to Axin.

Subunits (2):
- Axin1 (axin 1): Axin-1
- Map3k4 (mitogen-activated protein kinase kinase kinase 4): Mitogen-activated protein kinase kinase kinase 4 

Functions: JNK cascade
